MNXR179826: R_R05922_c

Reaction: dolichyl phosphate (MNXM1107957) + (GlcN)1(Ino(acyl)-P)1(Man)3(EtN)1(P)1 (MNXM174060) = (GlcN)1(Ino(acyl)-P)1(Man)2(EtN)1(P)1 (MNXM174059) + dolichyl beta-D-mannosyl phosphate (MNXM733595)
Not balanced or not checked.
Compounds:
- dolichyl phosphate (MNXM1107957; chebi:16214), C25H45O4P, charge 0, SMILES CC(C)=CCC/C(C)=C/CC/C(C)=C/CC/C(C)=C\CCC(C)CCOP(=O)(O)O
- (GlcN)1(Ino(acyl)-P)1(Man)3(EtN)1(P)1 (MNXM174060; seedM:cpd21603)
- (GlcN)1(Ino(acyl)-P)1(Man)2(EtN)1(P)1 (MNXM174059; seedM:cpd21602)
- dolichyl beta-D-mannosyl phosphate (MNXM733595; chebi:17624), C31H55O9P, charge 0, SMILES CC(C)=CCC/C(C)=C/CC/C(C)=C/CC/C(C)=C\CCC(C)CCOP(=O)(O)O[C@@H]1O[C@H](CO)[C@@H](O)[C@H](O)[C@@H]1O

The same reaction in each source database:
- ModelSEED rxn31482 (R_R05922_c): Dolichyl phosphate D-mannose + (GlcN)1(Ino(acyl)-P)1(Man)2(EtN)1(P)1 = Dolichyl phosphate + (GlcN)1(Ino(acyl)-P)1(Man)3(EtN)1(P)1
